Pathway figure: Exploitation of Eukaryotic Ubiquitin Signaling Pathways by Effectors Translocated by Bacterial Type III and Type IV Secretion Systems
Paper: Exploitation of Eukaryotic Ubiquitin Signaling Pathways by Effectors Translocated by Bacterial Type III and Type IV Secretion Systems. Aurélie Angot, et al. PLoS Pathog. 2007 Jan;3(1):e3. PMC1781473, Figure 3
Text mining of the figure suggests these Homo sapiens genes: TAB2, TAB3, NEDD8, TAB1

Caption: Ubiquitination plays an important regulatory role in different steps of the innate immune signaling cascades. This simplified representation shows the different levels at which T3SS effectors (black-boxes) thus far have been shown to interfere with the pro-inflammatory host immune response; this interference can be at the signaling node represented by the TAK1 complex (affecting both NF-κB and the MAPK signaling pathways), or downstream of TAK1, only affecting the NF-κB pathway. Numbers in brackets indicate the specific references. Details of the immune signaling are given in the text.
